Baculoviral IAP repeat-containing protein 6 (gene BIRC6, UniProt Q9NR09, HMDBP09299, locus 2p22.3); also called Ubiquitin-conjugating BIR domain enzyme apollon

Organism: Homo sapiens
Type: enzyme
EC: 2.3.2.24
General function: Involved in acid-amino acid ligase activity
Specific function: Protects cells from undergoing apoptosis
Domains: UQ_con (PF00179), BIR (PF00653), DUF3643 (PF12356)

Associated metabolites
Adenosine monophosphate; Pyrophosphate; Adenosine triphosphate; Phosphate

Gene Ontology
Component: intracellular; cell part
Function: acid-amino acid ligase activity; ligase activity, forming carbon-nitrogen bonds; small conjugating protein ligase activity; ligase activity; catalytic activity
Process: regulation of protein metabolic process; post-translational protein modification; protein modification process; macromolecule modification; macromolecule metabolic process; regulation of macromolecule metabolic process; regulation of metabolic process; regulation of biological process; biological regulation; metabolic process

References
PMID 18669648, PMID 19690332, PMID 19369195, PMID 12168954, PMID 10574462, PMID 10544019, PMID 14765125